Curated chemical-gene interactions, Comparative Toxicogenomics Database
Organism: Macaca fascicularis

Interactions in context:
- GSTA1 protein affects the metabolism of the compound (PMID 12388831)

Compound: 1,2-dichloro-4-nitrobenzene (MeSH C028328)
